Dietary Fats, Unsaturated
Mus musculus, Comparative Toxicogenomics Database, MeSH D004042

Dietary Fats, Unsaturated results in increased expression of mRNA:
- Acad11, Acadsb, Acot12, Cpt2, Cyp2e1, Decr1, Eci2, Ephx1, G6pc1, Gcdh, Gpd2, Hmgcs1, Suclg1 (PMID 23626681)

Dietary Fats, Unsaturated results in decreased expression of mRNA:
- Abcb1b, Comt, Cxcl1, Cyb5r3 (PMID 23626681)

Interactions in context:
- [perfluorooctanoic acid co-treated with Dietary Fats, Unsaturated] results in increased expression of ABCB1A mRNA (PMID 23626681)
- [perfluorooctanoic acid co-treated with Dietary Fats, Unsaturated] results in decreased expression of ABCB1B mRNA (PMID 23626681)
- Dietary Fats, Unsaturated promotes the reaction [perfluorooctanoic acid results in increased expression of ACAD10 mRNA] (PMID 23626681)
- Dietary Fats, Unsaturated inhibits the reaction [perfluorooctanoic acid results in increased expression of ACAD11 mRNA] (PMID 23626681)
- [perfluorooctanoic acid co-treated with Dietary Fats, Unsaturated] results in increased expression of ACADL mRNA (PMID 23626681)
- [perfluorooctanoic acid co-treated with Dietary Fats, Unsaturated] results in increased expression of ACADM mRNA (PMID 23626681)
- Dietary Fats, Unsaturated inhibits the reaction [perfluorooctanoic acid results in increased expression of ACADSB mRNA] (PMID 23626681)
- Dietary Fats, Unsaturated promotes the reaction [perfluorooctanoic acid results in increased expression of ACLY mRNA] (PMID 23626681)
- Dietary Fats, Unsaturated inhibits the reaction [perfluorooctanoic acid results in increased expression of ACOT12 mRNA] (PMID 23626681)
- Dietary Fats, Unsaturated inhibits the reaction [perfluorooctanoic acid results in increased expression of ACOT2 mRNA] (PMID 23626681)
- Dietary Fats, Unsaturated promotes the reaction [perfluorooctanoic acid results in increased expression of ACOT3 mRNA] (PMID 23626681)
- Dietary Fats, Unsaturated promotes the reaction [perfluorooctanoic acid results in increased expression of ACOT6 mRNA] (PMID 23626681)
- Dietary Fats, Unsaturated promotes the reaction [perfluorooctanoic acid results in increased expression of ACOT8 mRNA] (PMID 23626681)
- Dietary Fats, Unsaturated inhibits the reaction [perfluorooctanoic acid results in increased expression of ACOX1 mRNA] (PMID 23626681)
- Dietary Fats, Unsaturated promotes the reaction [perfluorooctanoic acid results in increased expression of ACSL6 mRNA] (PMID 23626681)
- Dietary Fats, Unsaturated promotes the reaction [perfluorooctanoic acid results in increased expression of ADH4 mRNA] (PMID 23626681)
- [perfluorooctanoic acid co-treated with Dietary Fats, Unsaturated] results in decreased expression of ARNT mRNA (PMID 23626681)
- Dietary Fats, Unsaturated promotes the reaction [perfluorooctanoic acid results in increased expression of BDH2 mRNA] (PMID 23626681)
- Dietary Fats, Unsaturated promotes the reaction [perfluorooctanoic acid results in increased expression of CCL2 mRNA] (PMID 23626681)
- Dietary Fats, Unsaturated promotes the reaction [perfluorooctanoic acid results in increased expression of CCL3 mRNA] (PMID 23626681)
- [perfluorooctanoic acid co-treated with Dietary Fats, Unsaturated] results in decreased expression of COMT mRNA (PMID 23626681)
- Dietary Fats, Unsaturated promotes the reaction [perfluorooctanoic acid results in increased expression of CPT1B mRNA] (PMID 23626681)
- Dietary Fats, Unsaturated promotes the reaction [perfluorooctanoic acid results in increased expression of CPT2 mRNA] (PMID 23626681)
- Dietary Fats, Unsaturated inhibits the reaction [perfluorooctanoic acid results in increased expression of CRAT mRNA] (PMID 23626681)
- Dietary Fats, Unsaturated inhibits the reaction [perfluorooctanoic acid results in increased expression of CROT mRNA] (PMID 23626681)
- Dietary Fats, Unsaturated promotes the reaction [perfluorooctanoic acid results in increased expression of CXCL10 mRNA] (PMID 23626681)
- [perfluorooctanoic acid co-treated with Dietary Fats, Unsaturated] results in decreased expression of CYB5R3 mRNA (PMID 23626681)
- Dietary Fats, Unsaturated inhibits the reaction [perfluorooctanoic acid results in increased expression of CYP17A1 mRNA] (PMID 23626681)
- [perfluorooctanoic acid co-treated with Dietary Fats, Unsaturated] results in decreased expression of CYP1A1 mRNA (PMID 23626681)
- [perfluorooctanoic acid co-treated with Dietary Fats, Unsaturated] results in increased expression of CYP2B10 mRNA (PMID 23626681)
- [perfluorooctanoic acid co-treated with Dietary Fats, Unsaturated] results in increased expression of CYP2C29 mRNA (PMID 23626681)
- Dietary Fats, Unsaturated inhibits the reaction [perfluorooctanoic acid results in increased expression of CYP2E1 mRNA] (PMID 23626681)
- Dietary Fats, Unsaturated promotes the reaction [perfluorooctanoic acid results in increased expression of DECR1 mRNA] (PMID 23626681)
- Dietary Fats, Unsaturated inhibits the reaction [perfluorooctanoic acid results in increased expression of DLST mRNA] (PMID 23626681)
- [perfluorooctanoic acid co-treated with Dietary Fats, Unsaturated] results in decreased expression of ECHS1 mRNA (PMID 23626681)
- Dietary Fats, Unsaturated inhibits the reaction [perfluorooctanoic acid results in increased expression of ECI2 mRNA] (PMID 23626681)
- Dietary Fats, Unsaturated promotes the reaction [perfluorooctanoic acid results in increased expression of EHHADH mRNA] (PMID 23626681)
- Dietary Fats, Unsaturated promotes the reaction [perfluorooctanoic acid results in increased expression of ENO2 mRNA] (PMID 23626681)
- [perfluorooctanoic acid co-treated with Dietary Fats, Unsaturated] results in increased expression of EPHX1 mRNA (PMID 23626681)
- Dietary Fats, Unsaturated promotes the reaction [perfluorooctanoic acid results in increased expression of FABP1 mRNA] (PMID 23626681)
- Dietary Fats, Unsaturated promotes the reaction [perfluorooctanoic acid results in increased expression of FABP3 mRNA] (PMID 23626681)
- Dietary Fats, Unsaturated inhibits the reaction [perfluorooctanoic acid results in increased expression of FBP1 mRNA] (PMID 23626681)
- [perfluorooctanoic acid co-treated with Dietary Fats, Unsaturated] results in decreased expression of FBP1 mRNA (PMID 23626681)
- Dietary Fats, Unsaturated inhibits the reaction [perfluorooctanoic acid results in increased expression of G6PC1 mRNA] (PMID 23626681)
- Dietary Fats, Unsaturated inhibits the reaction [perfluorooctanoic acid results in increased expression of GCDH mRNA] (PMID 23626681)
- Dietary Fats, Unsaturated promotes the reaction [perfluorooctanoic acid results in increased expression of GCK mRNA] (PMID 23626681)
- [perfluorooctanoic acid co-treated with Dietary Fats, Unsaturated] results in decreased expression of GCKR mRNA (PMID 23626681)
- Dietary Fats, Unsaturated promotes the reaction [perfluorooctanoic acid results in increased expression of GPD2 mRNA] (PMID 23626681)
- Dietary Fats, Unsaturated inhibits the reaction [perfluorooctanoic acid results in increased expression of GPI1 mRNA] (PMID 23626681)
- [perfluorooctanoic acid co-treated with Dietary Fats, Unsaturated] results in increased expression of GPX2 mRNA (PMID 23626681)
- [perfluorooctanoic acid co-treated with Dietary Fats, Unsaturated] results in increased expression of GPX3 mRNA (PMID 23626681)
- Dietary Fats, Unsaturated inhibits the reaction [perfluorooctanoic acid results in increased expression of GSK3A mRNA] (PMID 23626681)
- Dietary Fats, Unsaturated promotes the reaction [perfluorooctanoic acid results in increased expression of GSTA1 mRNA] (PMID 23626681)
- [perfluorooctanoic acid co-treated with Dietary Fats, Unsaturated] results in increased expression of GSTM1 mRNA (PMID 23626681)
- [perfluorooctanoic acid co-treated with Dietary Fats, Unsaturated] results in increased expression of GSTM3 mRNA (PMID 23626681)
- [perfluorooctanoic acid co-treated with Dietary Fats, Unsaturated] results in increased expression of GSTM4 mRNA (PMID 23626681)
- Dietary Fats, Unsaturated promotes the reaction [perfluorooctanoic acid results in increased expression of GSTM5 mRNA] (PMID 23626681)
- Dietary Fats, Unsaturated promotes the reaction [perfluorooctanoic acid results in increased expression of HK2 mRNA] (PMID 23626681)
- Dietary Fats, Unsaturated promotes the reaction [perfluorooctanoic acid results in increased expression of HMGCS1 mRNA] (PMID 23626681)
- Dietary Fats, Unsaturated inhibits the reaction [perfluorooctanoic acid results in increased expression of HPRT1 mRNA] (PMID 23626681)
- [perfluorooctanoic acid co-treated with Dietary Fats, Unsaturated] results in decreased expression of HSD17B1 mRNA (PMID 23626681)
- Dietary Fats, Unsaturated inhibits the reaction [perfluorooctanoic acid results in increased expression of LPL mRNA] (PMID 23626681)
- [perfluorooctanoic acid co-treated with Dietary Fats, Unsaturated] results in increased expression of MGST2 mRNA (PMID 23626681)
- [perfluorooctanoic acid co-treated with Dietary Fats, Unsaturated] results in increased expression of MGST3 mRNA (PMID 23626681)
- [perfluorooctanoic acid co-treated with Dietary Fats, Unsaturated] results in increased expression of NQO1 mRNA (PMID 23626681)
- Dietary Fats, Unsaturated inhibits the reaction [perfluorooctanoic acid results in increased expression of PDHA1 mRNA] (PMID 23626681)
- Dietary Fats, Unsaturated inhibits the reaction [perfluorooctanoic acid results in increased expression of PDK1 mRNA] (PMID 23626681)
- Dietary Fats, Unsaturated inhibits the reaction [perfluorooctanoic acid results in increased expression of PECR mRNA] (PMID 23626681)
- Dietary Fats, Unsaturated inhibits the reaction [perfluorooctanoic acid results in increased expression of PGM2 mRNA] (PMID 23626681)
- Dietary Fats, Unsaturated inhibits the reaction [perfluorooctanoic acid results in increased expression of PGM3 mRNA] (PMID 23626681)
- Dietary Fats, Unsaturated promotes the reaction [perfluorooctanoic acid results in increased expression of PKLR mRNA] (PMID 23626681)
- [perfluorooctanoic acid co-treated with Dietary Fats, Unsaturated] results in decreased expression of PKLR mRNA (PMID 23626681)
- [perfluorooctanoic acid co-treated with Dietary Fats, Unsaturated] results in decreased expression of PON1 mRNA (PMID 23626681)
- Dietary Fats, Unsaturated promotes the reaction [perfluorooctanoic acid results in increased expression of PRPS2 mRNA] (PMID 23626681)
- Dietary Fats, Unsaturated inhibits the reaction [perfluorooctanoic acid results in increased expression of RBKS mRNA] (PMID 23626681)
- Dietary Fats, Unsaturated inhibits the reaction [perfluorooctanoic acid results in increased expression of SDHA mRNA] (PMID 23626681)
- Dietary Fats, Unsaturated inhibits the reaction [perfluorooctanoic acid results in increased expression of SLC27A1 mRNA] (PMID 23626681)
- Dietary Fats, Unsaturated promotes the reaction [perfluorooctanoic acid results in increased expression of SLC27A4 mRNA] (PMID 23626681)
- Dietary Fats, Unsaturated promotes the reaction [perfluorooctanoic acid results in increased expression of SLC27A5 mRNA] (PMID 23626681)
- [perfluorooctanoic acid co-treated with Dietary Fats, Unsaturated] results in decreased expression of SMARCAL1 mRNA (PMID 23626681)
- [perfluorooctanoic acid co-treated with Dietary Fats, Unsaturated] results in decreased expression of SRD5A1 mRNA (PMID 23626681)
- Dietary Fats, Unsaturated promotes the reaction [perfluorooctanoic acid results in increased expression of SRD5A2 mRNA] (PMID 23626681)
- [perfluorooctanoic acid co-treated with Dietary Fats, Unsaturated] results in decreased expression of SRD5A2 mRNA (PMID 23626681)
- Dietary Fats, Unsaturated inhibits the reaction [perfluorooctanoic acid results in increased expression of SUCLG1 mRNA] (PMID 23626681)
- Dietary Fats, Unsaturated promotes the reaction [perfluorooctanoic acid results in increased expression of TNF mRNA] (PMID 23626681)

Effects on cell and tissue processes:
- Dietary Fats, Unsaturated promotes the reaction [perfluorooctanoic acid results in increased leukocyte migration involved in inflammatory response], in Liver (PMID 23626681)
- Dietary Fats, Unsaturated promotes the reaction [perfluorooctanoic acid results in increased lipid droplet organization], in Hepatocytes (PMID 23626681)
- Dietary Fats, Unsaturated promotes the reaction [perfluorooctanoic acid results in increased positive regulation of cell death], in Hepatocytes (PMID 23626681)
- Dietary Fats, Unsaturated analog results in increased serotonin metabolic process, in Corpus Striatum (PMID 30053448)
- Dietary Fats, Unsaturated analog promotes the reaction [Lipopolysaccharides results in increased tryptophan catabolic process to kynurenine], in Corpus Striatum (PMID 30053448)
